Acyl chain remodelling of PS

Organism: Homo sapiens
Source: Reactome R-HSA-1482801; GO: phosphatidylserine acyl-chain remodeling (GO:0036150)

Parent pathway: Glycerophospholipid biosynthesis

In the acyl chain remodelling pathway (Lands cycle), phosphatidylserine (PS) is hydrolysed by phopholipases and subsequently reacylated by acyltransferases. These cycles modify the fatty acid composition of glycerophospholipids to generate diverse molecules asymmetrically distributed in the cell membrane (Ghomashchi et al. 2010, Singer et al. 2002, Cao et al. 2008; Hishikawa et al. 2008).
References, PMID: 12359733, 20705608, 18458083, 18287005

Steps, following the curated links (steps without a link are placed after those that make their inputs), forming a cycle whose starting point here is arbitrary:

(1) 2-acyl LPS is acylated to PS by LPSAT
At the endoplasmic reticulum (ER) membrane, lysophospholipid acyltransferases acylate 2-acyl lysophosphatidylserine (LPS) to form phosphatidylserine (PS). The lysophospholipid acyltransferases involved are: lysophospholipid acyltransferase 5 (LPCAT3) (Gijon et al. 2008, Hishikawa et al. 2008); lysophospholipid acyltransferase LPCAT4 (LPCAT4) aka LPEAT2 (Cao et al. 2008); or lysophospholipid acyltransferase 1 (MBOAT1) aka LPEAT1 (Hishikawa et al. 2008, Gijon et al. 2008).
2-acyl LPS [endoplasmic reticulum membrane] + acyl-CoA [cytosol] → PS [endoplasmic reticulum membrane] + CoA-SH [cytosol]
Catalyst: LPSAT [endoplasmic reticulum membrane], 2-acylglycerol-3-phosphate O-acyltransferase activity (EC 2.3.1.52)
Where:
  2-acyl LPS = 2-acyl-sn-glycero-3-phosphoserine
  PS = 3-sn-phosphatidyl-L-serine
  CoA-SH = coenzyme A(4-)
  LPSAT = any of LPCAT3, LPCAT4, MBOAT1
References, PMID: 18772128, 18458083, 18287005
Leads to: step 4, step 5, step 2
Leads on, in another pathway, to: PS transports from the ER membrane to the IM membrane (in Synthesis of PE)

(2) PS is hydrolyzed to 1-acyl LPS by PLA2G2A
At the endoplasmic reticulum (ER) membrane, phosphatidylserine (PS) is hydrolyzed, and has one of its acyl chains cleaved off, by membrane-associated phospholipase A2 gamma 2A, PLA2G2A, to form 1-acyl lysophosphatidylserine (LPS) (Singer et al. 2002).
PS [endoplasmic reticulum membrane] + H2O [cytosol] → LCFA(-) [endoplasmic reticulum membrane] + 1-acyl LPS [endoplasmic reticulum membrane]
Catalyst: PLA2G2A:Ca2+ [endoplasmic reticulum membrane], A2-type glycerophospholipase activity (EC 3.1.1.4)
Where:
  LCFA(-) = long-chain fatty acid anion
  1-acyl LPS = 1-acyl-sn-glycero-3-phosphoserine
  PLA2G2A:Ca2+ = complex of PLA2G2A, Ca2+
References, PMID: 12359733
Follows, from another pathway: PC is converted to PS by PTDSS1 (in Synthesis of PS); PE is converted to PS by PTDSS2 (in Synthesis of PS)
Leads to: step 3

(3) 1-acyl LPS is acylated to PS by LPSAT
At the endoplasmic reticulum (ER) membrane, lysophospholipid acyltransferases acylate 1-acyl lysophosphatidylserine (LPS) to form phosphatidylserine (PS). The lysophospholipid acyltransferases involved are: lysophospholipid acyltransferase 5 (LPCAT3) (Gijon et al. 2008, Hishikawa et al. 2008); lysophospholipid acyltransferase LPCAT4 (LPCAT4) aka LPEAT2 (Cao et al. 2008); or lysophospholipid acyltransferase 1 (MBOAT1) aka LPEAT1 (Hishikawa et al. 2008, Gijon et al. 2008).
1-acyl LPS [endoplasmic reticulum membrane] + acyl-CoA [cytosol] → PS [endoplasmic reticulum membrane] + CoA-SH [cytosol]
Catalyst: LPSAT [endoplasmic reticulum membrane], 1-acylglycerol-3-phosphate O-acyltransferase activity (EC 2.3.1.51)
References, PMID: 18772128, 18458083, 18287005
Leads to: step 4, step 5, step 2
Leads on, in another pathway, to: PS transports from the ER membrane to the IM membrane (in Synthesis of PE)

(4) PS is hydrolyzed to 2-acyl LPS by PLA2[10]
At the endoplasmic reticulum (ER) membrane, phosphatidylserine (PS) is hydrolyzed, and has one of its acyl chains cleaved off, by cytosolic phospholipase A2 alpha/delta/zeta (PLA2G4A/D/F) (Ghomashchi et al. 2010). This produces 2-acyl lysophosphatidylserine (LPS). Cytosolic phospholipase A2 enzymes show not only PLA2 hydrolyzing activity to form the 1-acyl lysophospholipid but also have a degree of PLA1 activity, producing a 2-acyl lysophospholipid.
PS [endoplasmic reticulum membrane] + H2O [cytosol] → LCFA(-) [endoplasmic reticulum membrane] + 2-acyl LPS [endoplasmic reticulum membrane]
Catalyst: PLA2(10) [cytosol], A2-type glycerophospholipase activity (EC 3.1.1.4)
Where:
  PLA2(10) = any of PLA2G4A:Ca2+, PLA2G4D, PLA2G4F
  PLA2G4A:Ca2+ = complex of 2 Ca2+, PLA2G4A
References, PMID: 20705608
Follows, from another pathway: PC is converted to PS by PTDSS1 (in Synthesis of PS); PE is converted to PS by PTDSS2 (in Synthesis of PS)
Leads to: step 1

(5) PS is hydrolyzed to 1-acyl LPS by PLA2[9]
At the endoplasmic reticulum (ER) membrane, phosphatidylserine (PS) is hydrolyzed, and has one of its acyl chains cleaved off, by cytosolic phospholipase A2 alpha/beta/delta/epsilon/zeta (PLA2G4A,B,D/E/F) (Ghomashchi et al. 2010), or by group XVI phospholipase A2 (PLA2G16) (Duncan et al. 2008). This produces 1-acyl lysophosphatidylserine (LPS).
PS [endoplasmic reticulum membrane] + H2O [cytosol] → LCFA(-) [endoplasmic reticulum membrane] + 1-acyl LPS [endoplasmic reticulum membrane]
Catalyst: PLA2(9) [cytosol], A2-type glycerophospholipase activity (EC 3.1.1.4)
Where:
  PLA2(9) = any of PLA2G4A:Ca2+, PLA2G4B, PLA2G4D, PLA2G4E, PLA2G4F, PLA2G16 (PLAAT3)
References, PMID: 20705608, 18614531
Follows, from another pathway: PC is converted to PS by PTDSS1 (in Synthesis of PS); PE is converted to PS by PTDSS2 (in Synthesis of PS)
Leads to: step 3

(6) OSBPL5,8,10 exchange PS with PI4P from ER membrane to plasma membrane
Phosphatidylserine (PS) is a lipid component of cellular membranes. It is synthesised in the endoplasmic reticulum and then preferentially associates with the inner leaflet of the plasma membrane by as-yet unknown mechanisms. Intracellular lipids can travel through aqueous phases via transport vesicles or lipid-transfer proteins (LTPs). Oxysterol-binding protein-related proteins 5, 8 and 10 (OSBPL5, OSBPL8 and OSBPL10) bind and transport PS from ER compartments to the plasma membrane. They tether the ER to the plasma membrane via interaction of their pleckstrin homology domains with phosphatidylinositol 4-phosphate (PI4P) and mediate PI4P/PS countertransport between the ER and the plasma membrane (Du et al. 2011, Chung et al. 2015, Perttila et al. 2009, Maeda et al. 2013). OSBPL10 is also implicated in apolipoprotein B100 secretion (Nissila et al. 2012).
PI4P [plasma membrane] + PS [endoplasmic reticulum membrane] → PS [plasma membrane] + PI4P [endoplasmic reticulum membrane]
Catalyst: OSBPL5,8,10 [cytosol], phospholipid transfer activity (active unit: OSBPL5,8,10)
Where:
  PI4P = 1-phosphatidyl-1D-myo-inositol 4-phosphate
  OSBPL5,8,10 = any of OSBPL10, OSBPL5, OSBPL8
References, PMID: 21220512, 22906437, 19554302, 23934110, 26206935
Leads on, in another pathway, to: PI4P is dephosphorylated to PI by SACM1L at the ER membrane (in Synthesis of PIPs at the ER membrane)

(7) PLA1A hydrolyses PS to 2-acyl LPS
Phospholipase A1 member A (PLA1A, aka PS-PLA1) is a widely expressed, extracellular protein belonging to the pancreatic lipase family. Phospholipases are conserved in a wide range of organisms. PLA1A specifically hydrolyses PS to produce its corresponding lysophospholipid 2-acyl LPS. Lysophospholipids in general can act as lipid mediators with multiple biological functions so PLA1A could play an important role in mediating 2-acyl LPS production (Nagai et al. 1999, Aoki et al. 2007).
H2O [extracellular region] + PS [plasma membrane] → 2-acyl LPS [plasma membrane] + LCFA(-) [plasma membrane]
Catalyst: PLA1A [extracellular region], glycerophospholipid phospholipase A1 activity (EC 3.1.1.32)
References, PMID: 10196188, 17101204

(8) PS is hydrolyzed to 1-acyl LPS by PLA2[15]
At the plasma membrane, phosphatidylserine (PS) is hydrolyzed, removing one of its acyl groups, to 1-acyl lysophosphatidylserine (LPS) by secretory phospholipase A2 proteins (Singer et al. 2002, Ishizaki et al. 1999). These include: Group IB (PLA2G1B) (Grataroli et al. 1982); Group IIA (PLA2G2A) (Seilhamer et al. 1989); Group IID (PLA2G2D) (Ishizaki et al. 1999); Group IIE (PLA2G2E) (Suzuki et al. 2000); Group IIF (PLA2G2F) (Valentin et al. 2000); Calcium-dependent Group V (PLA2G5) (Chen et al. 1994); Group X (PLA2G10) (Cupillard et al. 1997, Pan et al. 2002); and Group XIIA (PLA2G12A) (Gelb et al. 2000, Murakami et al. 2003).
H2O [extracellular region] + PS [plasma membrane] → 1-acyl LPS [plasma membrane] + LCFA(-) [plasma membrane]
Catalyst: PLA2(15) [extracellular region], A2-type glycerophospholipase activity (EC 3.1.1.4)
Inhibitors (-): PLA2R1(21-?) [extracellular region]
Where:
  PLA2(15) = any of PLA2G1B:Ca2+, PLA2G2A:Ca2+, PLA2G2D:Ca2+, PLA2G2E:Ca2+, PLA2G2F:Ca2+, PLA2G5:Ca2+, PLA2G10:Ca2+, PLA2G12A:Ca2+
  PLA2G1B:Ca2+ = complex of Ca2+, PLA2G1B
  PLA2G2D:Ca2+ = complex of Ca2+, PLA2G2D
  PLA2G2E:Ca2+ = complex of Ca2+, PLA2G2E
  PLA2G2F:Ca2+ = complex of Ca2+, PLA2G2F
  PLA2G5:Ca2+ = complex of Ca2+, PLA2G5
  PLA2G10:Ca2+ = complex of Ca2+, PLA2G10
  PLA2G12A:Ca2+ = complex of Ca2+, PLA2G12A
References, PMID: 9188469, 12359733, 2925608, 11112443, 12522102, 11830583, 8300559, 11031251, 10455175, 7060561, 10681567, 12161451

Participating genes (22): LPCAT3, LPCAT4, MBOAT1, OSBPL10, OSBPL5, OSBPL8, PLA1A, PLA2G10, PLA2G12A, PLA2G1B, PLA2G2A, PLA2G2D, PLA2G2E, PLA2G2F, PLA2G4A, PLA2G4B, PLA2G4D, PLA2G4E, PLA2G4F, PLA2G5, PLA2R1, PLAAT3